Organism: Homo sapiens

Ligands in cell-cell communication lists:
- PROK1 (Prokineticin-1): listed by Baccin 2019 (via LIANA), CellChatDB (via LIANA), CellChatDB v2, CellPhoneDB (via LIANA), CellPhoneDB v5, CellTalkDB, Cellinker (via LIANA), ConnectomeDB2025, EMBRACE (via LIANA), Guide to Pharmacology (via LIANA), HPMR (via LIANA), LIANA consensus, LRdb, NicheNet v1, NicheNet v2, OmniPath ligrecextra, Pavlicev 2017, Ramilowski 2015, connectomeDB2020, iTALK; PROK signalling; secreted signaling; Signaling by Prokineticin; ligand-receptor; secreted ligand; literature supported; stimulation; PMID 24496457, 11886876, 12054613, 15772293
- PROK2 (Prokineticin-2): listed by Baccin 2019 (via LIANA), CellChatDB (via LIANA), CellChatDB v2, CellPhoneDB (via LIANA), CellPhoneDB v5, CellTalkDB, Cellinker (via LIANA), ConnectomeDB2025, EMBRACE (via LIANA), Guide to Pharmacology (via LIANA), LIANA consensus, LRdb, NicheNet v1, NicheNet v2, OmniPath ligrecextra, Pavlicev 2017, Ramilowski 2015, connectomeDB2020, iTALK; PROK signalling; secreted signaling; Signaling by Prokineticin; ligand-receptor; secreted ligand; literature supported; stimulation; PMID 24496457, 12054613, 15772293
- (-)-Morphine: listed by MetaLinksDB; metabolite binding; score 382
- 2-Arachidonyl Glycerol ether: listed by MetaLinksDB; metabolite binding; score 205
- AGT (Angiotensinogen): listed by NicheNet v1; predicted
- ANXA1 (Annexin A1): listed by NicheNet v1; predicted
- APP (Amyloid-beta precursor protein): listed by NicheNet v1; predicted
- AVP (Vasopressin-neurophysin 2-copeptin): listed by NicheNet v1; predicted
- Acetaldehyde: listed by MetaLinksDB; metabolite binding; score 322
- Acetylcholine: listed by MetaLinksDB; metabolite activation; score 921
- Adenosine: listed by MetaLinksDB; metabolite binding; score 237
- Alfentanil: listed by MetaLinksDB; metabolite binding; score 273
- Amitriptyline: listed by MetaLinksDB; metabolite binding; score 286
- Amoxapine: listed by MetaLinksDB; metabolite binding; score 214
- Amphetamine: listed by MetaLinksDB; metabolite binding; score 275
- Anandamide: listed by MetaLinksDB; metabolite binding; score 211
- CCK (Cholecystokinin): listed by NicheNet v1; predicted
- Carvedilol: listed by MetaLinksDB; metabolite binding; score 274
- Chlorpromazine: listed by MetaLinksDB; metabolite binding; score 267
- Ciprofloxacin: listed by MetaLinksDB; metabolite binding; score 282
- Clenbuterol: listed by MetaLinksDB; metabolite binding; score 276
- Cyclohexylamine: listed by MetaLinksDB; metabolite binding; score 307
- D-Mannose: listed by MetaLinksDB; metabolite binding; score 322
- Desipramine: listed by MetaLinksDB; metabolite binding; score 280
- Dopamine: listed by MetaLinksDB; metabolite binding; score 332
- EDN1 (Endothelin-1): listed by NicheNet v1; predicted
- EDN2 (Endothelin-2): listed by NicheNet v1; predicted
- EDN3 (Endothelin-3): listed by NicheNet v1; predicted
- F2 (Prothrombin): listed by NicheNet v1; predicted
- GAST (Gastrin): listed by NicheNet v1; predicted
- GCG (Pro-glucagon): listed by NicheNet v1; predicted
- GHRL (Appetite-regulating hormone): listed by NicheNet v1; predicted
- GNRH1 (Progonadoliberin-1): listed by NicheNet v1; predicted
- GRP (Gastrin-releasing peptide): listed by NicheNet v1; predicted
- Glycine: listed by MetaLinksDB; metabolite binding; score 283
- HCRT (Hypocretin neuropeptide precursor): listed by NicheNet v1; predicted
- Histamine: listed by MetaLinksDB; metabolite binding; score 935; metabolite activation
- KISS1 (Metastasis-suppressor KiSS-1): listed by NicheNet v1; predicted
- KNG1 (Kininogen-1): listed by NicheNet v1; predicted
- NMB (Neuromedin-B): listed by NicheNet v1; predicted
- NMS (Neuromedin-S): listed by NicheNet v1; predicted
- NMU (Neuromedin-U): listed by NicheNet v1; predicted
- NPFF (Pro-FMRFamide-related neuropeptide FF): listed by NicheNet v1; predicted
- NPS (Neuropeptide S): listed by NicheNet v1; predicted
- NTS (Neurotensin/neuromedin N): listed by NicheNet v1; predicted
- Norepinephrine: listed by MetaLinksDB; metabolite binding; score 922
- Nortriptyline: listed by MetaLinksDB; metabolite binding; score 286
- OXT (Oxytocin-neurophysin 1 proprotein): listed by NicheNet v1; predicted
- Oxymetazoline: listed by MetaLinksDB; metabolite binding; score 270
- PA(16:0/16:0): listed by MetaLinksDB; metabolite binding; score 322
- PE(16:0/16:0): listed by MetaLinksDB; metabolite binding; score 322
- PMCH (Pro-MCH): listed by NicheNet v1; predicted
- Palmitic acid: listed by MetaLinksDB; metabolite binding; score 945; metabolite activation
- Polyoxyethylene 40 monostearate: listed by MetaLinksDB; metabolite binding; score 287
- Prazosin: listed by MetaLinksDB; metabolite binding; score 366
- Prostaglandin E1: listed by MetaLinksDB; metabolite binding; score 271
- Prostaglandin E2: listed by MetaLinksDB; metabolite binding; score 928
- QRFP (Orexigenic neuropeptide QRFP): listed by NicheNet v1; predicted
- Retinal: listed by MetaLinksDB; metabolite binding; score 322
- SAA1 (Serum amyloid A-1 protein): listed by NicheNet v1; predicted
- Serotonin: listed by MetaLinksDB; metabolite binding; score 928
- TAC1 (Protachykinin-1): listed by NicheNet v1; predicted
- TAC3 (Tachykinin-3): listed by NicheNet v1; predicted
- TRH (Pro-thyrotropin-releasing hormone): listed by NicheNet v1; predicted
- Tamsulosin: listed by MetaLinksDB; metabolite binding; score 325
- Thioproperazine: listed by MetaLinksDB; metabolite binding; score 275
- Thromboxane A2: listed by MetaLinksDB; metabolite inhibition; score 921
- Thymidine: listed by MetaLinksDB; metabolite binding; score 205
- Trazodone: listed by MetaLinksDB; metabolite binding; score 209
- Trehalose: listed by MetaLinksDB; metabolite binding; score 322
- UTS2 (Urotensin-2): listed by NicheNet v1; predicted
- UTS2B (Urotensin-2B): listed by NicheNet v1; predicted
- Uridine 5'-diphosphate: listed by MetaLinksDB; metabolite binding; score 917
- Valsartan: listed by MetaLinksDB; metabolite binding; score 417; metabolite activation
- XCL1 (Lymphotactin): listed by NicheNet v1; predicted
- XCL2 (Cytokine SCM-1 beta): listed by NicheNet v1; predicted
- beta-Ionone: listed by MetaLinksDB; metabolite binding; score 322

Receptor: PROKR1
Protein name: Prokineticin receptor 1